ND1 (NADH dehydrogenase, subunit 1 (complex I))
Signalling relations curated in SPIKE. Organism: Homo sapiens.

- Member of: HP subcomplex (complex)
- Interacts with: NAMPT (IP) [PMID 18486613]